Pseudohyperkalemia Cardiff
Organism: Homo sapiens
Source: DisGeNet, disease

Members (3):
1. ABCB6, SLC4A1, SLC4A11